INHA (inhibin, alpha)
Signalling relations curated in SPIKE. Organism: Homo sapiens.

Member of: Inhibin (complex)
Interacts with: INHBA (IP) [PMID 16189514]